Amyloid beta-Peptides
Rattus norvegicus, Comparative Toxicogenomics Database, MeSH D016229

Effects on cell and tissue processes:
- Amyloid beta-Peptides results in increased apoptotic process, in Cell Line, Adrenal Medulla, Chromaffin Cells (PMID 9425011)
- Cyclosporine inhibits the reaction [Amyloid beta-Peptides results in increased apoptotic process], in Cell Line, Adrenal Medulla, Chromaffin Cells (PMID 9425011)
- Propyl Gallate inhibits the reaction [Amyloid beta-Peptides results in increased apoptotic process], in Cell Line, Adrenal Medulla, Chromaffin Cells (PMID 9425011)
- S-ethyl glutathione inhibits the reaction [Amyloid beta-Peptides results in increased apoptotic process], in Cell Line, Adrenal Medulla, Chromaffin Cells (PMID 9425011)
- Uric Acid inhibits the reaction [Amyloid beta-Peptides results in increased apoptotic process], in Cell Line, Adrenal Medulla, Chromaffin Cells (PMID 9425011)
- Amyloid beta-Peptides results in increased membrane lipid catabolic process, in Cell Line, Adrenal Medulla, Chromaffin Cells (PMID 9425011)
- Amyloid beta-Peptides results in decreased regulation of mitochondrial membrane potential, in Cell Line, Adrenal Medulla, Chromaffin Cells (PMID 9425011)
